EC 4.1.1.12: aspartate 4-decarboxylase (BRENDA) (part 2 of 2)
Reaction: L-aspartate = L-alanine + CO2

Protein in Mycobacterium tuberculosis: studied in [Chopra 2002]
Natural substrates and products in Mycobacterium tuberculosis: L-aspartate -> L-alanine + CO2 [Chopra 2002]
KM in Mycobacterium tuberculosis: 0.22 mM for L-aspartate (37°C, pH 7.0) [Chopra 2002]
kcat in Mycobacterium tuberculosis: 0.65 s-1 for L-aspartate (37°C, pH 7.0) [Chopra 2002]
Specific activity in Mycobacterium tuberculosis: 2.1 µmol/min/mg [Chopra 2002]
Subunits in Mycobacterium tuberculosis: tetramer (4 * 16000, SDS-PAGE, PanD is expressed as 16000 Da pro-protein that is processed into 1 alpha and 1 beta subunit) [Chopra 2002]
Molecular weight in Mycobacterium tuberculosis: 16000 Da (4 * 16000, SDS-PAGE, PanD is expressed as 16000 Da pro-protein that is processed into 1 alpha and 1 beta subunit) [Chopra 2002]; 64000 Da (gel filtration) [Chopra 2002]
Cloning in Mycobacterium tuberculosis: expression in Escherichia coli [Chopra 2002]
Purification in Mycobacterium tuberculosis: recombinant panD [Chopra 2002]
Names used in Mycobacterium tuberculosis: PanD [Chopra 2002]

Protein in Alcaligenes sp.: studied in [Abelian 1991]
Substrates and products in Alcaligenes sp.: L-Asp -> L-Ala + CO2 [Abelian 1991]
KM in Alcaligenes sp.: 150 mM for L-Asp [Abelian 1991]
Localisation in Alcaligenes sp.: intracellular [Abelian 1991]
pH optimum in Alcaligenes sp.: 5.5 [Abelian 1991]
Temperature optimum in Alcaligenes sp.: 45-55 °C [Abelian 1991]

Protein in Bos taurus / Felis catus / Gallus gallus / Mus musculus / Sus scrofa: studied in [Rathod 1985b]
Substrates and products in Bos taurus / Felis catus / Gallus gallus / Mus musculus / Sus scrofa: L-Asp -> L-Ala + CO2 [Rathod 1985b]; no inherent transaminase activity [Rathod 1985b]
Source tissue in Bos taurus / Felis catus / Gallus gallus / Mus musculus / Sus scrofa: liver [Rathod 1985b]

Protein in Clostridium perfringens: studied in [Tate 1971]
Substrates and products in Clostridium perfringens: L-Asp -> L-Ala + CO2 [Tate 1971]
Cofactors in Clostridium perfringens: pyridoxal 5'-phosphate (activates) [Tate 1971]

Protein in Acetobacter sp. / Astacoidea / Bombyx mori / Desulfovibrio desulfuricans / Lobster / Nocardia globerula / Pseudomycobacteria: studied in [Tate 1971]
Substrates and products in Acetobacter sp. / Astacoidea / Bombyx mori / Desulfovibrio desulfuricans / Lobster / Nocardia globerula / Pseudomycobacteria: L-Asp -> L-Ala + CO2 [Tate 1971]

Protein in Comamonas testosteroni CCRC 11585: asD (Q93QX0) [Chen 2009]
Substrates and products in Comamonas testosteroni CCRC 11585: L-Asp -> L-Ala + CO2 [Chen 2009]

Natural substrates and products in Mycobacterium tuberculosis H37Rv: L-aspartate -> L-alanine + CO2 [Chopra 2002]

References:
[Tate 1971] Tate, S.S.; Meister, A. L-Aspartate-beta-decarboxylase. Structure, catalytic activities, and allosteric regulation (1971), Adv. Enzymol. Relat. Areas Mol. Biol., 35, 503-543.
[Rathod 1985b] Rathod, P.K.; Fellman, J.H. Identification of mammalian aspartate-4-decarboxylase (1985), Arch. Biochem. Biophys., 238, 435-446.
[Abelian 1991] Abelian, V.A.; Bagdasarian, S.N.; Afrikian, E.G. Intracellular L-aspartate-beta-decarboxylase of Pseudomonas sp. and Alcaligenes sp. and its immobilization (1991), Biokhimiya, 56, 1288-1295.
[Chopra 2002] Chopra, S.; Pai, H.; Ranganathan, A. Expression, purification, and biochemical characterization of Mycobacterium tuberculosis aspartate decarboxylase, PanD (2002), Protein Expr. Purif., 25, 533-540.
[Chen 2009] Chen, H.J.; Ko, T.P.; Lee, C.Y.; Wang, N.C.; Wang, A.H. Structure, assembly, and mechanism of a PLP-dependent dodecameric L-aspartate beta-decarboxylase (2009), Structure, 17, 517-529.